Organism: Escherichia coli K-12 MG1655
Source: RegulonDB 14.5
Location: 1748747-1754477, reverse strand
Promoter sequences: the transcription start is the capital letter

Genes in order:
1. ydhY (b1674): putative 4Fe-4S ferredoxin-like protein YdhY
2. ydhV (b1673): putative oxidoreductase YdhV
3. ydhW (b1672): uncharacterized protein YdhW
4. ydhX (b1671): putative 4Fe-4S ferredoxin-like protein YdhX
5. ydhU (b1670): putative cytochrome YdhU
6. ydhT (b1669): uncharacterized protein YdhT

Transcription units:
- ydhX, ydhU, ydhT. Weak evidence.
- ydhY, ydhV, ydhW. Weak evidence.
- ydhY, ydhV, ydhW, ydhX, ydhU, ydhT, from promoter ydhYp (sigma38), start -165 from ydhY, sequence tgtaattttaattgataacgatcaatgttaagggctcagaataatcacattattttttctCctaaccataaaggattagtt; activated by FNR; repressed by NarP-phosphorylated, NarL-phosphorylated. Strong evidence, PMID 18227264.

Operon: ydhYVWXUT
